# Chromosomal passenger complex CPC (INCENP, CDCA8, BIRC5, AURKB)

Organism: Homo sapiens
Source: CORUM
Cell line: HeLa cells
Purification: anti tag coimmunoprecipitation
Reference: PMID 17099693

Borealin forms a complex with Survivin, which can bind to Aurora-B kinase and is incorporated into the CP-holocomplex by interacting with INCENP (PMID:16571674). The NES in Survivin mediates the recruitment of Crm1-Ran-GTP, which seems to be involved in guiding the CPC to the centromeres in early prophase by an unknown mechanism. Yeast two hybrid analysis pointed out that Aurora B associates with the C terminus of INCENP via the IN-box, Survivin and Borealin interact with the N-terminal 58 amino acids of INCENP and bind to each other (PMID: 16571674).

Subunits (4):
- INCENP (inner centromere protein): Inner centromere protein
- CDCA8 (cell division cycle associated 8): Borealin
- AURKB (aurora kinase B): Aurora kinase B
- BIRC5 (baculoviral IAP repeat containing 5): Baculoviral IAP repeat-containing protein 5

Functions: mitotic cell cycle; chromosome, centromeric region; chromosome segregation; spindle assembly
